EC 1.1.1.302: 2,5-diamino-6-(ribosylamino)-4(3H)-pyrimidinone 5'-phosphate reductase

Reaction catalysed:
- 2,5-diamino-6-(1-D-ribitylamino)pyrimidin-4(3H)-one 5'-phosphate + NAD(+) = 2,5-diamino-6-(1-D-ribosylamino)pyrimidin-4(3H)-one 5'-phosphate + NADH + H(+)
- 2,5-diamino-6-(1-D-ribitylamino)pyrimidin-4(3H)-one 5'-phosphate + NADP(+) = 2,5-diamino-6-(1-D-ribosylamino)pyrimidin-4(3H)-one 5'-phosphate + NADPH + H(+)
Other names: 2,5-diamino-6-ribosylamino-4(3H)-pyrimidinone 5'-phosphate reductase
Comments:
- The reaction proceeds in the opposite direction.
- A step in riboflavin biosynthesis, NADPH and NADH function equally well as reductant.
- Differs from EC 1.1.1.193 since it does not catalyze the reduction of 5-amino-6-ribosylaminopyrimidine-2,4(1H,3H)-dione 5'-phosphate.
Class: Oxidoreductases (EC 1.-.-.-) > Acting on the CH-OH group of donors (EC 1.1.-.-) > With NAD(+) or NADP(+) as acceptor (EC 1.1.1.-)
Rhea reactions: 2,5-diamino-6-(1-D-ribitylamino)pyrimidin-4(3H)-one 5'-phosphate + NAD(+) = 2,5-diamino-6-(1-D-ribosylamino)pyrimidin-4(3H)-one 5'-phosphate + NADH + H(+) (RHEA:27274); 2,5-diamino-6-(1-D-ribitylamino)pyrimidin-4(3H)-one 5'-phosphate + NADP(+) = 2,5-diamino-6-(1-D-ribosylamino)pyrimidin-4(3H)-one 5'-phosphate + NADPH + H(+) (RHEA:27278)
Pathways recorded on its proteins:
- Cofactor biosynthesis; riboflavin biosynthesis (12)

Swiss-Prot proteins (12 in 12 organisms):
- Aquifex aeolicus (strain VF5): ribD2 (O66747)
- Archaeoglobus fulgidus (strain ATCC 49558 / DSM 4304 / JCM 9628 / NBRC 100126 / VC-16): AF_2007 (O28272)
- Candida glabrata (strain ATCC 2001 / BCRC 20586 / JCM 3761 / NBRC 0622 / NRRL Y-65 / CBS 138) (Yeast) (Nakaseomyces glabratus): RIB7 (Q6FU96)
- Debaryomyces hansenii (strain ATCC 36239 / CBS 767 / BCRC 21394 / JCM 1990 / NBRC 0083 / IGC 2968) (Yeast) (Torulaspora hansenii): RIB7 (Q6BII9)
- Eremothecium gossypii (strain ATCC 10895 / CBS 109.51 / FGSC 9923 / NRRL Y-1056) (Yeast) (Ashbya gossypii): RIB7 (Q757H6)
- Kluyveromyces lactis (strain ATCC 8585 / CBS 2359 / DSM 70799 / NBRC 1267 / NRRL Y-1140 / WM37) (Yeast) (Candida sphaerica): RIB7 (Q6CJ61)
- Kluyveromyces marxianus (Yeast) (Candida kefyr): RIB7 (Q9P4B8)
- Methanocaldococcus jannaschii (strain ATCC 43067 / DSM 2661 / JAL-1 / JCM 10045 / NBRC 100440) (Methanococcus jannaschii): arfC (Q58085)
- Methanothermobacter thermautotrophicus (strain ATCC 29096 / DSM 1053 / JCM 10044 / NBRC 100330 / Delta H) (Methanobacterium thermoautotrophicum): MTH_235 (O26337)
- Saccharolobus solfataricus (strain ATCC 35092 / DSM 1617 / JCM 11322 / P2) (Sulfolobus solfataricus): SSO2097 (P95872)
- Saccharomyces cerevisiae (strain ATCC 204508 / S288c) (Baker's yeast): RIB7 (P33312)
- Schizosaccharomyces pombe (strain 972 / ATCC 24843) (Fission yeast): SPBC21C3.10c (Q9P7L3)
